# Atat1

Organism: Mus musculus
Source: iPTMnet
Note: the organism is that of the substrates

Substrates (acetylation sites) (1):
- Atat1 (alpha tubulin acetyltransferase 1): K146 (UniProt); K233 (UniProt); K244 (UniProt); K56 (UniProt); PMID 23275437
